zifrosilone
Electrophorus electricus, Comparative Toxicogenomics Database, MeSH C082826

Interactions in context:
- zifrosilone binds to and results in decreased activity of ACHE protein (PMID 7821680)
